Emerging Role of METTL3 in Lung Diseases
The Emerging Role of METTL3 in Lung Diseases. Yishu Dong, et al. Int J Mol Sci. 2026 Jan;27(1). PMC12785421, F2

MTLLE3 related pathway and outcomes

Text mining of the figure suggests these Homo sapiens genes: COPD, STAT3, METTL3
